EC 1.3.98.3: coproporphyrinogen dehydrogenase (BRENDA) (part 1 of 2)
Reaction: Coproporphyrinogen III + 2 S-adenosyl-L-methionine = protoporphyrinogen IX + 2 CO2 + 2 L-methionine + 2 5'-deoxyadenosine
Class: Oxidoreductases > Acting on the CH-CH group of donors > With other, known, physiological acceptors
Synonyms: anaerobic coproporphyrinogen III oxidase, At5g63290, AtHEMN1, BtrN, Coprogen oxidase, coproporphyrinogen III oxidase, coproporphyrinogen oxidase, coproporphyrinogenase, CPO, HemN, HEMN1, HemW, More, oxidase, coproporphyrinogen, oxygen-independent coproporphyrinogen III oxidase, oxygen-independent coproporphyrinogen-III oxidase, oxygen-independent CPO, radical S-adenosyl-L-methionine dehydrogenase, radical SAM enzyme, Sll1876, Sll1917, viperin
BRENDA pathways: heme metabolism
KEGG pathways: Biosynthesis of secondary metabolites; Porphyrin metabolism
MetaCyc pathways: 3,8-divinyl-chlorophyllide a biosynthesis II (anaerobic); heme b biosynthesis II (oxygen-independent)

Protein in Escherichia coli: hemN (P32131) [Layer 2003]; studied in [Layer 2002, Layer 2004, Layer 2005a, Layer 2005b, Layer 2006, Ji 2019]; hemN [Rand 2010]
Reaction and mechanism in Escherichia coli: coproporphyrinogen III + 2 S-adenosyl-L-methionine = protoporphyrinogen IX + 2 CO2 + 2 L-methionine + 2 5'-deoxyadenosine (mechanism) [Layer 2003]; coproporphyrinogen III + 2 S-adenosyl-L-methionine = protoporphyrinogen IX + 2 CO2 + 2 L-methionine + 2 5'-deoxyadenosine (catalytic, radical mechanism) [Layer 2002]; coproporphyrinogen III + 2 S-adenosyl-L-methionine = protoporphyrinogen IX + 2 CO2 + 2 L-methionine + 2 5'-deoxyadenosine (this enzyme differs from EC 1.3.3.3, coproporphyrinogen oxidase, by using S-adenosyl-L-methionine, AdoMet, instead of oxygen as oxidant, it occurs mainly in bacteria, whereas eukaryotes use the oxygen-dependent oxidase, the reaction starts by using an electron from the reduced form of the enzymes [4Fe-4S] cluster to split AdoMet into methionine and the radical 5-deoxyadenosin-5-yl, this radical initiates attack on the 2-carboxyethyl groups, leading to their conversion into vinyl groups. The conversion of .CH-CH2-COO- leading to CH=CH2 + CO2 + e- replaces the electron initially used, reaction mechanism) [Layer 2004]; coproporphyrinogen III + 2 S-adenosyl-L-methionine = protoporphyrinogen IX + 2 CO2 + 2 L-methionine + 2 5'-deoxyadenosine (conversion of coproporphyrinogen III to protoporphyrinogen IX via the reaction intermediate harderoporphyrinogen. HemN contains a catalytically essential [4Fe-4S] cluster that transfers an electron to bound S-adenosyl-L-methionine, thereby producing methionine and a 5'-deoxyadenosyl radical. This radical then abstracts a hydrogen atom from the beta-carbon of the substrate propionate side chain, resulting in the formation of a coproporphyrinogenyl radical, overview) [Rand 2010]
Natural substrates and products in Escherichia coli: coproporphyrinogen-III + S-adenosyl-L-methionine -> protoporphyrinogen IX + CO2 + L-methionine + 5'-deoxyadenosine (HemN catalyzes the essential conversion of coproporphyrinogen-III to protoporphyrinogen IX during heme biosynthesis) [Layer 2003]; coproporphyrinogen-III + S-adenosyl-L-methionine -> protoporphyrinogen IX + CO2 + L-methionine + 5'-deoxyadenosine (HemN catalyzes the prepenultimate step in anaerobic heme biosynthesis) [Layer 2004]; coproporphyrinogen III + 2 S-adenosyl-L-methionine -> protoporphyrinogen IX + 2 CO2 + 2 L-methionine + 2 5'-deoxyadenosine [Rand 2010, Ji 2019]; coproporphyrinogen III + 2 S-adenosyl-L-methionine -> protoporphyrinogen IX + 2 CO2 + 2 L-methionine + 2 5'-deoxyadenosine (via reaction intermediate harderoporphyrinogen, not isoharderoporphyrinogen) [Rand 2010]
Substrates and products in Escherichia coli: coproporphyrinogen-III + S-adenosyl-L-methionine -> protoporphyrinogen IX + CO2 + L-methionine + 5'-deoxyadenosine (mechanism, the S-adenosyl-L-methionine sulfonium sulfur is near both the Fe and neighboring sulfur of the cluster allowing single electron transfer from the 4Fe-4S cluster to the S-adenosyl-L-methionine sulfonium. S-adenosyl-L-methionine is cleaved yielding a highly oxidizing 5-deoxyadenosyl radical, HemN binds a second S-adenosyl-L-methionine immediately adjacent to the first and may thus successively catalyze two propionate decarboxylations. Cofactor geometry required for Radical SAM catalysis, detailed enzyme structure, two distinct domains, domain structure, S-adenosyl-L-methionine binding mode) [Layer 2003]; coproporphyrinogen-III + S-adenosyl-L-methionine -> protoporphyrinogen IX + CO2 + L-methionine + 5'-deoxyadenosine (HemN catalyzes the oxygen-independent conversion of coproporphyrinogen-III to protoporphyrinogen IX, requires S-adenosyl-L-methionine, NAD(P)H and additional cytoplasmatic components for catalysis. Cys-62, Cys-66 and Cys-69 are part of the conserved CXXXCXXC motif and essential for iron-sulfur cluster formation and enzyme function. Gly-111 and Gly-113 are part of the potential GGGTP S-adenosyl-L-methionine binding motif and essential for enzymatic function, catalytic, radical mechanism) [Layer 2002]; coproporphyrinogen-III + S-adenosyl-L-methionine -> protoporphyrinogen IX + CO2 + L-methionine + 5'-deoxyadenosine (HemN requires the juxtaposition of the [4Fe-4S] cluster and the cosubstrate S-adenosyl-L-methionine. The reaction involves the stereospecific hydrogen abstraction of the pro-S hydrogen from the propionate side chain beta-C of coproporphyrinogen-III, involvement of a coproporphyrinogenyl III radical, which is then decarboxylated releasing CO2 and forming the vinyl group, enzyme structure, two-domain enzyme consisting of the catalytic N- and an alpha-helical C-terminal domain, substrate binding mode) [Layer 2004]; coproporphyrinogen-III + S-adenosyl-L-methionine -> protoporphyrinogen IX + CO2 + L-methionine + 5'-deoxyadenosine [Layer 2005a, Layer 2005b, Layer 2006]; coproporphyrinogen III + 2 S-adenosyl-L-methionine -> protoporphyrinogen IX + 2 CO2 + 2 L-methionine + 2 5'-deoxyadenosine (via reaction intermediate harderoporphyrinogen, not isoharderoporphyrinogen. During this reaction the propionate side chains on pyrrole rings A and B of coproporphyrinogen III are oxidatively decarboxylated to the corresponding vinyl groups of protoporphyrinogen IX. Two molecules of CO2 are released during the reaction and a final electron acceptor is required to take up two electrons from each side chain) [Rand 2010]
Substrates and products in Escherichia coli: coproporphyrinogen III + 2 S-adenosyl-L-methionine -> protoporphyrinogen IX + 2 CO2 + 2 L-methionine + 2 5'-deoxyadenosine (conversion of coproporphyrinogen III to protoporphyrinogen IX via the reaction intermediate harderoporphyrinogen) [Rand 2010]; harderoporphyrinogen + 2 S-adenosyl-L-methionine -> protoporphyrinogen IX + 2 CO2 + 2 L-methionine + 2 5'-deoxyadenosine (HemN can utilize chemically synthesized harderoporphyrinogen as a substrate and converts it to protoporphyrinogen IX) [Rand 2010]; harderoporphyrinogen + S-adenosyl-L-methionine -> protoporphyrinogen IX + CO2 + L-methionine + 5'-deoxyadenosine (chemical substrate sythesis, overview) [Rand 2010]
Cofactors in Escherichia coli: 4Fe-4S-center (HemN binds a 4Fe-4S cluster through three cysteine residues: Cys-62, Cys-66 and Cys-69, a juxtaposed S-adenosyl-L-methionine coordinates the fourth Fe ion through its amide nitrogen and carboxylate oxygen, detailed binding mode, cofactor geometry required for Radical SAM catalysis) [Layer 2003]; S-adenosyl-L-methionine (HemN contains two S-adenosyl-L-methionine molecules as cofactors, detailed binding mode) [Layer 2003]; 4Fe-4S-center (requirement, oxygen-sensitive Fe-S cluster, Cys-62, Cys-66 and Cys-69 are part of the conserved CXXXCXXC motif and essential for Fe-S cluster formation and enzyme function, Tyr-56 and His-58 are important for the Fe-S cluster integrity, His-58 may provide the fourth ligand besides the three cysteine residues) [Layer 2002]; NADH (requires NAD(P)H, higher activity than with NADPH as cofactor) [Layer 2002]; NADPH (requires NAD(P)H, lower activity than with NADH as cofactor) [Layer 2002]; S-adenosyl-L-methionine (uses S-adenosyl-L-methionine as a cofactor) [Layer 2002]; 4Fe-4S-center (structure, location and coordination of the cofactor, HemN requires the juxtaposition of the [4Fe-4S] cluster and the cosubstrate S-adenosyl-L-methionine) [Layer 2004]; NADH [Layer 2005a]; S-adenosyl-L-methionine (HemN binds two SAM molecules) [Layer 2005a]; S-adenosyl-L-methionine cosubstrate of coproporphyrinogen-III [Layer 2005b]; S-adenosyl-L-methionine [Rand 2010, Ji 2019]; S-adenosyl-L-methionine (HemN contains a catalytically essential [4Fe-4S] cluster that transfers an electron to bound S-adenosyl-L-methionine, thereby producing methionine and a 5'-deoxyadenosyl radical) [Rand 2010]
Metals and ions in Escherichia coli: Fe2+ (HemN binds a (4Fe-4S) cluster) [Layer 2005a]; Fe2+ (HemN contains a catalytically essential [4Fe-4S] cluster that transfers an electron to bound S-adenosyl-L-methionine, thereby producing methionine and a 5'-deoxyadenosyl radical) [Rand 2010]
Inhibitors (-) in Escherichia coli: EDTA (strong inhibition) [Layer 2002]; o-phenanthroline (strong inhibition) [Layer 2002]; H2O2 (enzyme inactivation at 30%) [Rand 2010]
Function in Escherichia coli: evolution (in eukaryotes and some bacteria, oxidative decarboxylation of coproporphyrinogen III is performed by the oxygen-dependent CPO HemF, EC 1.3.3.3. In most bacteria, the reaction is catalyzed by the oxygen-independent enzyme HemN. HemN belongs to the family of radical S-adenosyl-L-methionine enzymes. HemF and HemN are structurally completely unrelated and show different catalytic mechanisms, overview) [Rand 2010]
Variants in Escherichia coli: C62S (inactive mutant, no Fe-S cluster formation) [Layer 2002]; C66S (inactive mutant, no Fe-S cluster formation) [Layer 2002]; C69S (inactive mutant, no Fe-S cluster formation) [Layer 2002]; C71S (inactive mutant, same Fe-S cluster formation as in wild-type HemN) [Layer 2002]; F68L (mutant with 89% of wild-type activity) [Layer 2002]; G111V/G113V (double mutation of Gly-111 and Gly-113, which are part of the potential GGGTP S-adenosyl-L-methionine binding motif, completely abolishes enzyme activity, reduced Fe-S cluster formation) [Layer 2002]; H58L (inactive mutant, no Fe-S cluster formation) [Layer 2002]; Y56F (mutant with 45% of wild-type activity and reduced Fe-S cluster formation) [Layer 2002]; E145A appears colorless, the [4Fe-4S] cluster content is slightly reduced, no detectable S-adenosylmethionine cleavage, no detectable CPO activity [Layer 2005b]; E145I appears colorless, the [4Fe-4S] cluster content is slightly reduced, no detectable S-adenosylmethionine cleavage, no detectable CPO activity [Layer 2005b]; F310A is slightly yellow, the [4Fe-4S] cluster content is slightly reduced, cleaves only one S-adenosylmethionine molecule per molecule protein, residual CPO activity [Layer 2005b]; F310L is slightly yellow, the [4Fe-4S] cluster content is slightly reduced, cleaves only one S-adenosylmethionine molecule per molecule protein, no detectable CPO activity [Layer 2005b]; I329A contains the same amount of iron-sulfur cluster as the wild-type HemN, but cleaves only one S-adenosylmethionine molecule per molecule protein, no detectable CPO activity [Layer 2005b]; I329A exhibits the same yellow-brown color as wild-type HemN, but the [4Fe-4S] cluster content is slightly reduced and cleaves only one S-adenosylmethionine molecule per molecule protein, no detectable CPO activity [Layer 2005b]; Q311A contains the same amount of iron-sulfur cluster as the wild-type HemN, but cleaves only one S-adenosylmethionine molecule per molecule protein, no detectable CPO activity [Layer 2005b]; Q311A exhibits the same yellow-brown color as wild-type HemN, but the [4Fe-4S] cluster content is slightly reduced and cleaves only one S-adenosylmethionine molecule per molecule protein, no detectable CPO activity [Layer 2005b]; Y56A appears colorless, the [4Fe-4S] cluster content is slightly reduced, no detectable S-adenosylmethionine cleavage, no detectable CPO activity [Layer 2005b]; Y56L appears colorless, the [4Fe-4S] cluster content is slightly reduced, no detectable S-adenosylmethionine cleavage, no detectable CPO activity [Layer 2005b]
Subunits in Escherichia coli: monomer (monomeric enzyme consisting of two distinct domains) [Layer 2003]; monomer (1* 52734, sequence calculation) [Layer 2002]; monomer [Layer 2004]; monomer (by crystallographic studies) [Layer 2005a]
Molecular weight in Escherichia coli: 52000 Da (gel filtration in combination with glycerol gradient centrifugation) [Layer 2002]
pH optimum in Escherichia coli: 7 (assay at) [Rand 2010]
Temperature optimum in Escherichia coli: 37 °C (assay at) [Layer 2002, Rand 2010]
Crystal structure in Escherichia coli: crystal structure, co-crystallized with S-adenosyl-L-methionine, hanging-drop vapor diffusion method, X-ray analysis [Layer 2003]; crystal structure [Layer 2004]; under strictly anaerobic conditions, comparison of the crystal structures of the three radical SAM enzymes HemN, BioB and MoaA show that the enzymes are structurally significantly different [Layer 2005a]; presence of an unusually coordinated iron-sulfur cluster and two molecules of S-adenosylmethionine, which is of functional importance [Layer 2005b]
Cloning in Escherichia coli: hemeN gene, overexpression in Escherichia coli BL21(DE3) [Layer 2002]; mutated enzymes expressed in Escherichia coli BL21(DE3) Escherichia coli [Layer 2005b]; gene hemN, expression in Escherichia coli strain BL21(DE3) [Rand 2010]; recombinant expression as GST-fusion protein [Rand 2010]
Purification in Escherichia coli: recombinant HemN [Layer 2003]; recombinant wild-type and mutant HemN [Layer 2002]; by a single chromatographic step under anaerobic conditions [Layer 2005a]; by affinity chromatography [Layer 2005b]; recombinant GST-tagged enzyme by glutathione affinity chromatography and ultrafiltration [Rand 2010]; recombinant HemN from Escherichia coli strain BL21(DE3) [Rand 2010]
Application in Escherichia coli: pharmacology (the structure of HemN sets the stage for the development of inhibitors with antibacterial function due to the uniquely bacterial occurence of the enzyme) [Layer 2003]; medicine (EPR spectrum of a potential substrate radical for HemN) [Layer 2006]
Names used in Escherichia coli: belongs to the Radical SAM protein family [Layer 2003]; Radical SAM enzyme [Layer 2002]; oxygen-independent CPO [Layer 2002, Rand 2010]; Coprogen oxidase [Layer 2004]; coproporphyrinogen III oxidase [Layer 2004]; coproporphyrinogen oxidase [Layer 2004]; coproporphyrinogenase [Layer 2004]; HemN [Layer 2004, Layer 2005a, Layer 2005b, Layer 2006, Rand 2010, Ji 2019]; member of the Radical SAM protein family [Layer 2004]; oxidase, coproporphyrinogen [Layer 2004]; oxygen-independent coproporphyrinogen-III oxidase [Layer 2004]; radical SAM enzyme [Layer 2004]; oxygen-independent coproporphyrinogen III oxidase [Layer 2005a, Layer 2005b, Layer 2006, Rand 2010]; anaerobic coproporphyrinogen III oxidase [Ji 2019]

Protein in Niallia circulans: studied in [Yokoyama 2008, Yokoyama 2007]
Substrates and products in Niallia circulans: 2-deoxy-scyllo-inosamine + S-adenosyl-L-methionine <=> 3-amino-2,3-dideoxy-scyllo-inosose + CO2 + L-methionine + 5'-deoxyadenosine [Yokoyama 2008]; 2-deoxy-scyllo-inosamine + S-adenosyl-L-methionine -> 3-amino-2,3-dideoxy-scyllo-inosose + CO2 + L-methionine + 5'-deoxyadenosine (100% activity) [Yokoyama 2007]; 2-deoxystreptamine + S-adenosyl-L-methionine -> ? + CO2 + L-methionine + 5'-deoxyadenosine (14.4% activity compared to 2-deoxy-scyllo-inosamine) [Yokoyama 2007]; no activity with 1L-chiro-inositol, muco-inositol, allo-inositol, D-glucose, D-glucosamine, D-xylose, 1D-chiro-inositol, and 2,3-dideoxy-scyllo-inosose [Yokoyama 2007]; myo-inositol + S-adenosyl-L-methionine -> ? + CO2 + L-methionine + 5'-deoxyadenosine (0.9% activity compared to 2-deoxy-scyllo-inosamine) [Yokoyama 2007]; scyllo-inositol + S-adenosyl-L-methionine -> ? + CO2 + L-methionine + 5'-deoxyadenosine (3.3% activity compared to 2-deoxy-scyllo-inosamine) [Yokoyama 2007]
Cofactors in Niallia circulans: 4Fe-4S-center (contains one [4Fe-4S]+ cluster per monomer) [Yokoyama 2008]; 4Fe-4S-center [Yokoyama 2007]
Metals and ions in Niallia circulans: Fe (contains 4 irons per polypeptide) [Yokoyama 2008]
Inhibitors (-) in Niallia circulans: 2-deoxy-scyllo-inosamine (uncompetitive substrate inhibition) [Yokoyama 2007]; not inhibited by S-adenosyl-L-methionine [Yokoyama 2007]
KM in Niallia circulans: 0.31 mM for S-adenosyl-L-methionine (apparent value, in the presence of sodium dithionite (10 mM), at room temperature) [Yokoyama 2008]; 0.022 mM for 2-deoxy-scyllo-inosamine (in 50 mM HEPES-NaOH (pH 8.0) in the presence of 10 mM sodium dithionite at 28°C) [Yokoyama 2007]; 0.46 mM for S-adenosyl-L-methionine (apparent value, in 50 mM HEPES-NaOH (pH 8.0) in the presence of 10 mM sodium dithionite at 28°C) [Yokoyama 2007]
kcat in Niallia circulans: 0.022 s-1 for S-adenosyl-L-methionine (apparent value, in the presence of sodium dithionite (10 mM), at room temperature) [Yokoyama 2008]; 0.02 s-1 for S-adenosyl-L-methionine (apparent value, in 50 mM HEPES-NaOH (pH 8.0) in the presence of 10 mM sodium dithionite at 28°C) [Yokoyama 2007]; 0.038 s-1 for 2-deoxy-scyllo-inosamine (in 50 mM HEPES-NaOH (pH 8.0) in the presence of 10 mM sodium dithionite at 28°C) [Yokoyama 2007]
Cloning in Niallia circulans: expressed in Escherichia coli [Yokoyama 2008]; expressed in Escherichia coli strain BL21(DE3) [Yokoyama 2007]
Purification in Niallia circulans: His-bind resin column chromatography [Yokoyama 2007]
Names used in Niallia circulans: BtrN [Yokoyama 2008]; radical S-adenosyl-L-methionine dehydrogenase [Yokoyama 2008]; BtrN (BtrN is an unusual radical SAM dehydrogenase catalyzing the oxidation of the hydroxyl group by a radical mechanism) [Yokoyama 2007]; oxygen-independent coproporphyrinogen-III oxidase [Yokoyama 2007]

Protein in Homo sapiens: studied in [Frey 2008, Shaveta 2010]; gene cig5 [Duschene 2010]
Natural substrates and products in Homo sapiens: coproporphyrinogen III + 2 S-adenosyl-L-methionine -> protoporphyrinogen IX + 2 CO2 + 2 L-methionine + 2 5'-deoxyadenosine [Duschene 2010]
Substrates and products in Homo sapiens: coproporphyrinogen-III + S-adenosyl-L-methionine -> protoporphyrinogen IX + CO2 + L-methionine + 5'-deoxyadenosine [Frey 2008]; coproporphyrinogen III + 2 S-adenosyl-L-methionine -> protoporphyrinogen IX + 2 CO2 + 2 L-methionine + 2 5'-deoxyadenosine (reductive cleavage of S-adenosyl-L-methionine to produce methionine and a 5'-deoxyadenosyl radical intermediate, a reaction characteristic of the radical SAM superfamily, due to the presence of a CX3CX2C motif; product: detection of the cleavage and degradation products and analysis by mass spectrometry, overview) [Duschene 2010]
Cofactors in Homo sapiens: 4Fe-4S-center [Frey 2008]; S-adenosyl-L-methionine [Shaveta 2010]; [4Fe-4S]-center [Shaveta 2010]; [3Fe-4S]1+ cluster [Duschene 2010]; [4Fe-4S]1+ cluster [Duschene 2010]
Metals and ions in Homo sapiens: Fe2+ ([4Fe-4S] cluster) [Shaveta 2010]; Fe2+ ([4Fe-4S]1+ cluster and [3Fe-4S]1+ cluster) [Duschene 2010]
Function in Homo sapiens: physiological function (viperin is an interferon-inducible protein inhibiting a diverse spectrum of DNA and RNA viruses. It contains an N-terminal transmembrane helix, a highly conserved C-terminus and a middle region carrying a CX3CX2C motif, characteristic of radical S-adenosyl-L-methionine enzymes. The radical SAM enzyme activity may play a key role in the broad antiviral actions of viperin) [Shaveta 2010]; the interferon-inducible antiviral protein viperin is a radical SAM enzyme, immune response pathway involving viperin that leads to the disruption of viral release from the plasma membrane, overview [Duschene 2010]
Source tissue in Homo sapiens: monocyte [Shaveta 2010]
Subunits in Homo sapiens: structure analysis of recombinant His-tagged viperin (214-361) by UV-visible, circular dichroism, and NMR spectroscopy, overview [Shaveta 2010]
pH optimum in Homo sapiens: 7 (assay at) [Duschene 2010]
Cloning in Homo sapiens: viperin from monocytic cells, DNA and amino acid sequence determination and analysis, expression of His-tagged full-length enzyme, and of His-tagged viperin (45-361) and viperin (214-361) in Escherichia coli strain BL21 [Shaveta 2010]; gene cig5, expression of viperin lacking the leucine zipper domain, viperin43-340, in Escherichia coli Rosetta(DE3)pLysS cells [Duschene 2010]
Purification in Homo sapiens: recombinant His-tagged full-length enzyme and viperin (214-361) from Escherichia coli strain BL21 inclusion bodies, solubilization by 8 M urea and purification by nickel affinity chromatography and gel filtration [Shaveta 2010]
Renaturation in Homo sapiens: recombinant soluble His-tagged viperin (45-361) from Escherichia coli strain BL21(DE3) by nickel affinity chromatography, recombinant His-tagged full-length enzyme and viperin (214-361) from Escherichia coli strain BL21 inclusion bodies is solubilized by 8 M urea and further renaturated and purificated by nickel affinity chromatography and gel filtration. Reconstitution of the [4Fe-4S] cluster in Viperin residues 45-361, overview [Shaveta 2010]
Names used in Homo sapiens: HemN [Frey 2008]; viperin [Shaveta 2010, Duschene 2010]

Protein in Rubrivivax gelatinosus: hemN (I0HU37) (gene hemN) [Azzouzi 2013a]; hemN (I0HU37) [Azzouzi 2013b]
Natural substrates and products in Rubrivivax gelatinosus: coproporphyrinogen III + 2 S-adenosyl-L-methionine -> protoporphyrinogen IX + 2 CO2 + 2 L-methionine + 2 5'-deoxyadenosine [Azzouzi 2013a, Azzouzi 2013b]
Cofactors in Rubrivivax gelatinosus: heme [Azzouzi 2013a]; S-adenosyl-L-methionine (HemN is a radical S-adenosyl-L-methionine and [4Fe-4S] containing enzyme) [Azzouzi 2013a]; [4Fe-4S] cluster [Azzouzi 2013b]
Metals and ions in Rubrivivax gelatinosus: Fe2+ (HemN is a radical S-adenosyl-L-methionine and [4Fe-4S] containing enzyme) [Azzouzi 2013a]
Inhibitors (-) in Rubrivivax gelatinosus: Cu2+ (Cu2+ affects tetrapyrrole biosynthesis presumably at the level of the S-adenosyl-L-methionine and [4Fe-4S] containing HemN enzyme, copper targets the 4Fe-4S clusters in the anaerobic enzyme) [Azzouzi 2013a]; O2 (O2 affects tetrapyrrole biosynthesis presumably at the level of the S-adenosyl-L-methionine and [4Fe-4S] containing HemN enzyme) [Azzouzi 2013a]; Cu2+ (copper affects tetrapyrrole biosynthesis presumably at the level of the SAM and [4Fe-4S] containing HemN enzyme. Members of the radical SAM enzyme family are copper sensitive. The excess copper target in the tetrapyrrole pathway is the anaerobic coproporphyrinogen III oxidase [4Fe-4S] containing HemN) [Azzouzi 2013b]
Function in Rubrivivax gelatinosus: evolution (the anaerobic [4Fe-4S] containing enzymes have been replaced in metabolic pathways by more efficient and stable aerobic versions as a response and adaptation to oxygen appearance on earth, with copper damages [4Fe-4S] cluster under anaerobiosis or limited oxygen tensionplaying a role in the selection pressure leading to the evolution of copper/oxygen tolerant enzymes, copper targets the 4Fe-4S clusters in the anaerobic enzymes) [Azzouzi 2013a]; malfunction (oxidized coproporphyrinogen III accumulates in a hemN2- mutant in Rubrivirax gelatinosus only under oxygen limited conditions) [Azzouzi 2013a]; metabolism (the enzyme is involved in the O2-independent tetrapyrrole biosynthesis pathway, regulation overview) [Azzouzi 2013a]; a mutant Rubrivivax gelatinosus deficient in the Cu2+-ATPase CopA accumulates coproporphyrinogen III, excess copper affects the synthesis of tetrapyrroles, affecting the heme and chlorophyll containing complexes [Azzouzi 2013a]; malfunction (excess copper in the copA- mutant, deficient for Cu+-ATPase CopA via transposon mutagenesis, results in a substantial decrease of the cytochrome c oxidase and the photosystem under microaerobic and anaerobic conditions together with the extrusion of coproporphyrin III. Enzyme CopA is required for the activity of cuproproteins in the purple bacterium Rubrivivax gelatinosus. CopA is not directly required for cytochrome c oxidase activity but is vital for copper tolerance. The Cu+-ATPase CtpA is required only for the activity of cuproproteins in the purple bacterium Rubrivivax gelatinosus) [Azzouzi 2013b]; physiological function (coproporphyrinogen III is converted to protoporphyrinogen IX under anaerobiosis and low oxygen tension by the anaerobic coproporphyrinogen III oxidase HemN. The Cu+-ATPase CopA is not directly required for cytochrome c oxidase but is vital for copper tolerance. The physiological role of the copper P1B-type transporter CtpA, though homologous to CopA, differs from that of the effluxATPase CopA, because CtpA is dispensable for copper tolerance in contrast to CopA. HemN, a radical SAM and iron-sulfur containing protein, is a target enzyme in the tetrapyrrole biosynthesis pathway) [Azzouzi 2013b]
Expression in Rubrivivax gelatinosus: down-regulated (HemN expression or activity is affected in the copA- mutant under excess copper) [Azzouzi 2013b]
Names used in Rubrivivax gelatinosus: anaerobic coproporphyrinogen III oxidase [Azzouzi 2013a, Azzouzi 2013b]; coproporphyrinogen III oxidase [Azzouzi 2013a]; HemN [Azzouzi 2013a, Azzouzi 2013b]

Protein in Vibrio vulnificus: studied in [Kim 2015]
Natural substrates and products in Vibrio vulnificus: coproporphyrinogen III + S-adenosyl-L-methionine -> protoporphyrinogen IX + CO2 + L-methionine + 5'-deoxyadenosine [Kim 2015]
Cofactors in Vibrio vulnificus: [4Fe-4S]-center [Kim 2015]
KM in Vibrio vulnificus: 0.0052 mM for Coproporphyrinogen III (wild type enzyme, at pH 8.0 and 30°C) [Kim 2015]; 0.0067 mM for Coproporphyrinogen III (mutant enzyme Y74F, at pH 8.0 and 30°C) [Kim 2015]; 0.15 mM for S-adenosyl-L-methionine (mutant enzyme Y74F, at pH 8.0 and 30°C) [Kim 2015]; 0.42 mM for S-adenosyl-L-methionine (wild type enzyme, at pH 8.0 and 30°C) [Kim 2015]
kcat in Vibrio vulnificus: 360 s-1 for Coproporphyrinogen III (mutant enzyme Y74F, at pH 8.0 and 30°C) [Kim 2015]; 900 s-1 for Coproporphyrinogen III (wild type enzyme, at pH 8.0 and 30°C) [Kim 2015]
kcat/KM in Vibrio vulnificus: 54000 mM-1 s-1 for Coproporphyrinogen III (mutant enzyme Y74F, at pH 8.0 and 30°C) [Kim 2015]; 175000 mM-1 s-1 for Coproporphyrinogen III (wild type enzyme, at pH 8.0 and 30°C) [Kim 2015]
Variants in Vibrio vulnificus: Y74F (the apparent binding affinity of the mutant enzyme for the cofactor S-adenosyl-L-methionine is higher than that of the wild type enzyme) [Kim 2015]
Subunits in Vibrio vulnificus: x * 55000, Strep-tagged enzyme, SDS-PAGE [Kim 2015]
Molecular weight in Vibrio vulnificus: 55000 Da [Kim 2015]
Cloning in Vibrio vulnificus: expressed in Escherichia coli BL21 cells [Kim 2015]
Purification in Vibrio vulnificus: Strep-Tactin-Sepharose column chromatography [Kim 2015]
Names used in Vibrio vulnificus: coproporphyrinogen III oxidase [Kim 2015]; CPO [Kim 2015]; HemN [Kim 2015]

Protein in Arabidopsis thaliana: ATHEMN1 (Q9FMJ4) [Pratibha 2017]
Function in Arabidopsis thaliana: malfunction (mutation in Arabidopsis thaliana CPO-coding gene AtHEMN1 adversely affects silique length, ovule number, and seed set. T-DNA insertions in gene HEMN1 cause seed sterility. Athemn1 mutant alleles are transmitted via both male and female gametes, but homozygous mutants are never recovered. Plants carrying Athemn1 mutant alleles show defects in gametophyte development, including nonviable pollen and embryo sacs with unfused polar nuclei. Improper differentiation of the central cell leads to defects in endosperm development. Consequently, embryo development is arrested at the globular stage. Reactive oxygen species Accumulates around the central cell in the female gametophytes. The mutant phenotype is completely rescued by transgenic expression of AtHEMN1. Blockage of tetrapyrrole biosynthesis in the AtHEMN1 mutant leads to increased reactive oxygen species accumulation in anthers and embryo sacs. The accumulated reactive oxygen species disrupt mitochondrial function by altering their membrane polarity in floral tissues. The AtHEMN1 mutation prevents the fusion of polar nuclei in the female gametophyte and affects endosperm proliferation. T-DNA insertion mutant lines of Arabidopsis thaliana show bushy habit and short siliques. Cell specification is not affected in Athemn1-1 mutant embryo sacs. Phenotype, overview) [Pratibha 2017]; metabolism (the enzyme plays an important role in the tetrapyrrole biosynthesis pathway in plants, overview) [Pratibha 2017]; physiological function (tetrapyrrole biosynthesis is one of the most essential metabolic pathways in almost all organisms. Coproporphyrinogen III oxidase catalyzes the oxidative decarboxylation of coproporphyrinogen III (coprogen) to yield protoporphyrinogen IX (protogen) in the tetrapyrrole biosynthesis pathway) [Pratibha 2017]
Localisation in Arabidopsis thaliana: mitochondrion (recombinant AtHEMN1-GFP fusion protein is targeted to mitochondria) [Pratibha 2017]
Source tissue in Arabidopsis thaliana: anther [Pratibha 2017]; embryo sac [Pratibha 2017]; endosperm (of developing seeds) [Pratibha 2017]; flower (promoter and transcript analyses indicate that AtHEMN1 is expressed mainly in floral tissues and developing seeds) [Pratibha 2017]; gametophyte [Pratibha 2017]; plant ovule [Pratibha 2017]; seed (promoter and transcript analyses indicate that AtHEMN1 is expressed mainly in floral tissues and developing seeds) [Pratibha 2017]
Variants in Arabidopsis thaliana: enzyme knockout by T-DNA insertions in the HEMN1 gene. A 17fold downregulation of AtHEMN1 transcripts occurs in the mutant. The plastidial CPO gene (LIN2) also shows 3.7fold downregulation. The AtHEMN1 mutation prevents the fusion of polar nuclei in the female gametophyte and affects endosperm proliferation. Phenotype, overview [Pratibha 2017]
Cloning in Arabidopsis thaliana: gene HEMN1, promoter and transcript analyses of AtHEMN1, recombinant expression of AtHEMN1-GFP fusion protein in mitochondria, quantitative reverse transcription PCR enzyme expression analysis [Pratibha 2017]
Names used in Arabidopsis thaliana: At5g63290 (locus name) [Pratibha 2017]; AtHEMN1 [Pratibha 2017]; coproporphyrinogen III oxidase [Pratibha 2017]; CPO [Pratibha 2017]; HEMN1 [Pratibha 2017]

References:
[Layer 2003] Layer, G.; Moser, J.; Heinz, D.W.; Jahn, D.; Schubert, W.D. Crystal structure of coproporphyrinogen III oxidase reveals cofactor geometry of Radical SAM enzymes (2003), EMBO J., 22, 6214-6224.
[Layer 2002] Layer, G.; Verfurth, K.; Mahlitz, E.; Jahn, D. Oxygen-independent coproporphyrinogen-III oxidase HemN from Escherichia coli (2002), J. Biol. Chem., 277, 34136-34142.
[Layer 2004] Layer, G.; Heinz, D.W.; Jahn, D.; Schubert, W.D. Structure and function of radical SAM enzymes (2004), Curr. Opin. Chem. Biol., 8, 468-476.
[Layer 2005a] Layer, G.; Kervio, E.; Morlock, G.; Heinz, D.W.; Jahn, D.; Retey, J.; Schubert, W.D. Structural and functional comparison of HemN to other radical SAM enzymes (2005), Biol. Chem., 386, 971-980.
[Layer 2005b] Layer, G.; Grage, K.; Teschner, T.; Schuenemann, V.; Breckau, D.; Masoumi, A.; Jahn, M.; Heathcote, P.; Trautwein, A.X.; Jahn, D. Radical S-adenosylmethionine enzyme coproporphyrinogen III oxidase HemN: functional features of the [4Fe-4S] cluster and the two bound S-adenosyl-L-methionines (2005), J. Biol. Chem., 280, 29038-29046.
[Layer 2006] Layer, G.; Pierik, A.J.; Trost, M.; Rigby, S.E.; Leech, H.K.; Grage, K.; Breckau, D.; Astner, I.; Jaensch, L.; Heathcote, P.; Warren, M.J.; Heinz, D.W.; Jahn, D. The substrate radical of Escherichia coli oxygen-independent coproporphyrinogen III oxidase HemN (2006), J. Biol. Chem., 281, 15727-15734.
[Yokoyama 2008] Yokoyama, K.; Ohmori, D.; Kudo, F.; Eguchi, T. Mechanistic study on the reaction of a radical SAM dehydrogenase BtrN by electron paramagnetic resonance spectroscopy (2008), Biochemistry, 47, 8950-8960.
[Frey 2008] Frey, P.A.; Hegeman, A.D.; Ruzicka, F.J. The radical SAM superfamily (2008), Crit. Rev. Biochem. Mol. Biol., 43, 63-88.
[Yokoyama 2007] Yokoyama, K.; Numakura, M.; Kudo, F.; Ohmori, D.; Eguchi, T. Characterization and mechanistic study of a radical SAM dehydrogenase in the biosynthesis of butirosin (2007), J. Am. Chem. Soc., 129, 15147-15155.
[Shaveta 2010] Shaveta, G.; Shi, J.; Chow, V.T.; Song, J. Structural characterization reveals that viperin is a radical S-adenosyl-L-methionine (SAM) enzyme (2010), Biochem. Biophys. Res. Commun., 391, 1390-1395.
[Rand 2010] Rand, K.; Noll, C.; Schiebel, H.M.; Kemken, D.; Duelcks, T.; Kalesse, M.; Heinz, D.W.; Layer, G. The oxygen-independent coproporphyrinogen III oxidase HemN utilizes harderoporphyrinogen as a reaction intermediate during conversion of coproporphyrinogen III to protoporphyrinogen IX (2010), Biol. Chem., 391, 55-63.
[Duschene 2010] Duschene, K.S.; Broderick, J.B. The antiviral protein viperin is a radical SAM enzyme (2010), FEBS Lett., 584, 1263-1267.
[Azzouzi 2013a] Azzouzi, A.; Steunou, A.S.; Durand, A.; Khalfaoui-Hassani, B.; Bourbon, M.L.; Astier, C.; Bollivar, D.W.; Ouchane, S. Coproporphyrin III excretion identifies the anaerobic coproporphyrinogen III oxidase HemN as a copper target in the Cu+-ATPase mutant copA- of Rubrivivax gelatinosus (2013), Mol. Microbiol., 88, 339-351.
[Kim 2015] Kim, E.J.; Oh, E.K.; Lee, J.K. Role of HemF and HemN in the heme biosynthesis of Vibrio vulnificus under S-adenosylmethionine-limiting conditions (2015), Mol. Microbiol., 96, 497-512.
[Azzouzi 2013b] Azzouzi, A.; Steunou, A.S.; Durand, A.; Khalfaoui-Hassani, B.; Bourbon, M.L.; Astier, C.; Bollivar, D.W.; Ouchane, S. Coproporphyrin III excretion identifies the anaerobic coproporphyrinogen III oxidase HemN as a copper target in the Cu+-ATPase mutant copA- of Rubrivivax gelatinosus (2013), Mol. Microbiol., 88, 339-351 .
[Pratibha 2017] Pratibha, P.; Singh, S.K.; Srinivasan, R.; Bhat, S.R.; Sreenivasulu, Y. Gametophyte development needs mitochondrial coproporphyrinogen III oxidase function (2017), Plant Physiol., 174, 258-275 .
[Ji 2019] Ji, X.; Mo, T.; Liu, W.Q.; Ding, W.; Deng, Z.; Zhang, Q. Revisiting the mechanism of the anaerobic coproporphyrinogen III oxidase HemN (2019), Angew. Chem. Int. Ed. Engl., 58, 6235-6238 .